isoleucine-tRNA ligase (type 2) (EC 6.1.1.5): catalytic mechanism

Isoleucine-tRNA ligase (also known as Isoleucyl-tRNA synthetase) is an alpha monomer that belongs to class Ia tRNA synthetases. It activates not only the cognate substrate L-isoleucine but also the structurally similar L-valine in the first, amino-acylation step. In a second, "editing" step, the synthetase itself rapidly hydrolyses only the valylated products. For this two-step substrate selection, a "double-sieve" mechanism has been proposed to explain the high substrate fidelity and low copy error of the tRNA synthetase. Escherichia coli isoleucyl-tRNA synthetasehas been shown to contain two enzyme-bound zinc atoms per polypeptide chain. The N-terminal zinc ion may play a structural role. Although the two zinc domains are always conserved, the zinc ligands are not, so that there can be both zinc atoms, no zinc atoms or only one of the two. The C-terminal zinc ion is essential (for function in vivo). It plays an important roles in aminoacylation of tRNA(Ile) [PMID:7488160, PMID:8672449].
Reference protein: Isoleucine--tRNA ligase, ileS (P56690) of Thermus thermophilus (strain ATCC 27634 / DSM 579 / HB8)
Reaction: L-isoleucine zwitterion (CHEBI:58045) + ATP(4-) (CHEBI:30616) + AMP 3'-end(1-) residue (CHEBI:78442) => 3'-(L-isoleucyl)adenylyl zwitterionic group (CHEBI:78528) + adenosine 5'-monophosphate(2-) (CHEBI:456215) + diphosphate(3-) (CHEBI:33019)

Catalytic residues:
- Trp518 (Trp518 in PDB 1ile chain A, CATH 3.40.50.620): steric role, van der waals interaction
- Gln554 (Gln554 in PDB 1ile chain A, CATH 3.40.50.620): hydrogen bond acceptor, steric role
- Trp558 (Trp558 in PDB 1ile chain A, CATH 3.40.50.620): steric role, van der waals interaction
- Lys591 (Lys591 in PDB 1ile chain A, CATH 3.40.50.620): attractive charge-charge interaction, electrostatic stabiliser, hydrogen bond donor
- Lys594 (Lys594 in PDB 1ile chain A, CATH 3.40.50.620): attractive charge-charge interaction, electrostatic stabiliser, hydrogen bond donor
- Asp85 (Asp85 in PDB 1ile chain A, CATH 3.40.50.620): attractive charge-charge interaction, electrostatic stabiliser, hydrogen bond acceptor, steric role
- Pro46 (Pro46 in PDB 1ile chain A, CATH 3.40.50.620): steric role, van der waals interaction

Mechanism proposal 1 (rating 3 of 3): The zwitterionic leucine substrate attacks the alpha phosphate of ATP, forming an activated, adenylated, amino acid. The 2' end of the specific tRNA molecule attacks at the activated phospho-ester bond. The anionic, tetrahedral intermediate collapses, generating the tRNA-isoleucine adduct and AMP.
Step 1. The bulky tryptophan residues prevent the binding of larger amino acids within the adenylation site. The zwitterionic leucine substrate attacks the alpha phosphate of ATP, forming an activated, adenylated, amino acid.
Step 2. Amino acids similar in size to isoleucine which slip through the first 'sieve' and are mistakenly adenylated, such as valine, are channelled to the site of the second, finer molecular sieve. This site uses a precise molecular architecture to discriminate between wrongly activated amino acids, such as valine and the correct substrate for father catalysis. Once bound within this second site, catalytically activated hydrolysis deactivates the amino acid, preventing it from attaching to the isoleucine tRNA. The residue Thr232 is thought to be responsible for amino acid recognition at this site. This two sieve mechanism further reduces the risk of missense mutations in later protein synthesis [PMID:9554847, PMID:12554880, PMID:321008]. In this step, the 2' end of the specific tRNA molecule attacks at the activated phospho-ester bond
Step 3. The anionic, tetrahedral intermediate collapses, generating the tRNA-isoleucine adduct and AMP.
Chemical components: bimolecular nucleophilic addition, overall product formed, bimolecular nucleophilic substitution, native state of enzyme regenerated, rate-determining step, unimolecular elimination by the conjugate base, intermediate collapse, overall reactant used, intermediate formation, proton transfer
References: Mechanism of molecular interactions for tRNAVal recognition by valyl-tRNA synthetase (PMID:12554880); Editing mechanisms in protein synthesis. Rejection of valine by the isoleucyl-tRNA synthetase (PMID:321008); Aminoacyl-tRNA Synthesis (PMID:10966471); Enzyme Structure with Two Catalytic Sites for Double-Sieve Selection of Substrate (PMID:9554847)
